Pathway figure: Heuristic model showing the tyrosine phosphorylation signaling pathways in sperm cell involved in capacitation
Paper: Role of tyrosine phosphorylation in sperm capacitation / acrosome reaction. Rajesh K Naz, et al. Reprod Biol Endocrinol. 2004;2:75-75. PMC533862, F1
Candidate Homo sapiens genes, from OCR of the figure and alias matching: OAT, C2, CABYR

Caption: Heuristic model showing the tyrosine phosphorylation signaling pathways in sperm cell involved in capacitation. There seems to be three major signaling pathways operating in sperm cell, namely cAMP/PKA-dependent pathway (pathway I), receptor tyrosine kinase pathway (pathway II), and non-receptor protein tyrosine kinase pathway (pathway III). The pathway I, that is exclusive only to sperm cells, seems to be the major pathway among the three pathways. These cascades may not be mutually exclusive and include cross-talk among several molecules. Many key molecules and receptors are still to be identified to completely elucidate the molecular mechanism and signal transduction cascade involved in capacitation. G-protein coupled receptor pathway has not been included in this model.
